KCNJ11 (Homo sapiens): relations recorded in Comparative Toxicogenomics Database

KCNJ11 is affected by 4,4'-sulfonyldiphenol [PMID 35457000]; Manganese [PMID 32659473]; N(alpha)-methyl-L-tryptophan [PMID 31054353]; N-methyl-4-phenylpyridinium [PMID 16000145]; acrylamide [PMID 28959563, 32763439]; benzo[a]pyrene [PMID 27901495]; bisphenol A [PMID 25181051, 31715268]; cisplatin [PMID 27392435]; diazoxide [PMID 23200776]; ethylparaben [PMID 37690743]; folic acid [PMID 21867686]; paracetamol [PMID 22230336]; rotenone [PMID 29955902]; silicon dioxide [PMID 25895662]; sunitinib [PMID 31533062]; tolbutamide [PMID 18025464]; triclosan [PMID 30510588]; valproic acid [PMID 29154799].